Operon: yacH
Organism: Escherichia coli K-12 MG1655
Source: RegulonDB 14.5
Location: 129407-131260, reverse strand
Promoter sequences: the transcription start is the capital letter

Genes in order:
1. yacH (b0117): DUF3300 domain-containing protein YacH

Transcription units:
- yacH; activated by Rob. Weak evidence.
